Organism: Bacillus subtilis 168
Source: SubtiWiki functional category

Genes and their functions:
- atpA (BSU_36830): ATP synthesis
   product: ATP synthase (subunit alpha)
   EC: 3.6.3.14
   reaction: ATP + 4 H+ + H2O => ADP + 5 H+ + phosphate (according to UniProt) see a video
   effectors: ATPase activity is inhibited upon binding of Mg-ADP to atpD [PMID 30580998]
   modification: phosphorylated on ser/ thr/ tyr [PMID 16493705]
   localization: membrane [PMID 18763711]; peripheral via theF0 complex
- atpB (BSU_36870): ATP synthesis
   product: ATP synthase (subunit a))
   reaction: ATP synthesis see a video
   effectors: ATPase activity is inhibited upon binding of Mg-ADP to atpD [PMID 30580998]
   localization: membrane [PMID 18763711]
- atpC (BSU_36800): ATP synthesis
   product: ATP synthase (subunit epsilon)
   reaction: ATP synthesis see a video
   effectors: ATPase activity is inhibited upon binding of Mg-ADP to atpD [PMID 30580998]
   localization: cell membrane (Heterogeneous) [PMID 16479537]; peripheral via theF0 complex
- atpD (BSU_36810): ATP synthesis
   product: ATP synthase (subunit beta))
   EC: 3.6.3.14
   reaction: ATP + 4 H+ + H2O => ADP + 5 H+ + phosphate (according to UniProt), ATP synthesis see a video
   effectors: ATPase activity is inhibited upon binding of Mg-ADP to atpD [PMID 30580998]
   modification: phosphorylated on ser/ thr/ tyr [PMID 16493705]
   localization: membrane [PMID 18763711]; peripheral via theF0 complex
- atpE (BSU_36860): ATP synthesis
   product: ATP synthase (subunit c)
   reaction: ATP synthesis see a video
   effectors: ATPase activity is inhibited upon binding of Mg-ADP to atpD [PMID 30580998]
   localization: membrane [PMID 18763711]
- atpF (BSU_36850): ATP synthesis
   product: ATP synthase (subunit b))
   reaction: ATP synthesis see a video
   effectors: ATPase activity is inhibited upon binding of Mg-ADP to atpD [PMID 30580998]
   localization: membrane [PMID 18763711]
- atpG (BSU_36820): ATP synthesis
   product: ATP synthase (subunit gamma)
   reaction: ATP synthesis see a video
   effectors: ATPase activity is inhibited upon binding of Mg-ADP to atpD [PMID 30580998]
   localization: membrane, peripheral via theF0 complex
- atpH (BSU_36840): ATP synthesis
   product: ATP synthase (subunit delta)
   reaction: ATP synthesis see a video
   effectors: ATPase activity is inhibited upon binding of Mg-ADP to atpD [PMID 30580998]
   modification: phosphorylated on Arg-159 [PMID 22517742]
   localization: membrane (Heterogeneous) [PMID 16479537]; peripheral via the F0 complex; http://subtiwiki.uni-goettingen.de/v3/gene/view/E956A30D97B2941108880F3AD48620C4DB6E0EBD
- atpI (BSU_36880): ATP synthesis
   product: ATP synthase (subunit i))
   reaction: ATP synthesis see a video
   effectors: ATPase activity is inhibited upon binding of Mg-ADP to atpD [PMID 30580998]
   localization: cell membrane (according to UniProt)
- ackA (BSU_29470): overflow metabolism
   product: acetate kinase
   EC: 2.7.2.1
   reaction: acetate + ATP => acetyl phosphate + ADP (according to UniProt)
   localization: cytoplasm (according to Swiss-Prot)
- pgk (BSU_33930): enzyme in glycolysis/ gluconeogenesis
   product: phosphoglycerate kinase
   EC: 2.7.2.3
   reaction: 3-phosphoglycerate + ATP => 1,3-bisphosphoglycerate + ADP (according to UniProt)
   cofactors: Mg2 or Mn2 [PMID 7154941]
   effectors: Inhibited by Co2 , NDP and NMP [PMID 7154941]
   kinetics: Two Substrate Reversible Michaelis-Menten [PMID 7154941]
   modification: phosphorylation on Ser-183 AND Thr-299 [PMID 17218307], [PMID 17726680]
- sucC (BSU_16090): TCA cycle
   product: succinyl-CoA synthetase (beta subunit)
   EC: 6.2.1.5
   reaction: ATP + CoA + succinate => ADP + phosphate + succinyl-CoA (according to UniProt)
   effectors: Inhibited by 2-oxoglutarate, ATP and NADH FEBS Letters; GTP is not accepted by the enzyme FEBS Letters
   kinetics: Reversible Michaelis-Menten FEBS Letters
   modification: phosphorylation on Ser-220 [PMID 17218307]
- sucD (BSU_16100): TCA cycle
   product: succinyl-CoA synthetase (alpha subunit)
   EC: 6.2.1.5
   reaction: ATP + CoA + succinate => ADP + phosphate + succinyl-CoA (according to UniProt)
   effectors: Inhibited by 2-oxoglutarate, ATP and NADH FEBS Letters; GTP is not accepted by the enzyme FEBS Letters
   kinetics: Reversible Michaelis-Menten FEBS Letters
   modification: phosphorylation on (Ser-19 OR Thr-20) [PMID 17218307]

This is the category ATP synthesis

Parent categories: Metabolism > Electron transport and ATP synthesis

Sub-categories: Substrate-level phosphorylation; ATPase
